Text mining of the figure suggests these Homo sapiens genes: ACTG2, CASP8, ACTG1, PIEZO1, CASP12, CASP7, ACTA1, ACTA2, CASP9, CASP10, CASP1, CASP2, ACTB, CASP14, ACTC1, CASP6, MBTPS1, CASP3, CASP4, CASP5

Caption: A) Apoptotic stimulus activates basolateral actomyosin contraction to squeeze the dying cell apically out of the epithelial layer and preserve the barrier function. B) During normal epithelial turnover, mechanical crowding from cell proliferation activates the stretch-activated channel Piezo1 to trigger some live cells to extrude. Live extruded cells later die by anoikis, or apoptosis due to loss of matrix-dependent survival signaling. The S1P/S1P2signaling pathway is critical for both apoptotic and live cell extrusion.
Paper: Epithelial Cell Extrusion: pathways and pathologies. Swapna Aravind Gudipaty, et al. Semin Cell Dev Biol. ;67:132-140. PMC5116298, Figure 1
Pathway figure: Epithelial and Live Epithelial Cell Extrusion
